PAR-6-aPKC-PAR-3-Cdc42-Rac1 complex
Canis lupus familiaris, CORUM

This is the first in vivo evidence for a molecular interaction between the PAR-6-aPKC-PAR-3 ternary complex and Cdc42-Rac1.

Functions: small GTPase mediated signal transduction; cell-cell junction assembly; cell junction
Cell line: epithelium
Purification: coimmunoprecipitation
Reference: PMID 11532031

Subunits (5):
- CDC42 (cell division cycle 42): Cell division control protein 42 homolog
- PARD3 (par-3 family cell polarity regulator): Par-3 family cell polarity regulator
- PARD6A (par-6 family cell polarity regulator alpha): Par-6 family cell polarity regulator alpha
- PRKCI (protein kinase C iota): Protein kinase C
- RAC1 (Rac family small GTPase 1): Ras-related C3 botulinum toxin substrate 1
